Possible Homo sapiens genes, matched automatically to the figure's text: IL2, CRP, WAS, IL1B, CRH, BDNF

Caption: Immune and central nervous systems interact and contribute to the etiology and pathophysiology of cytokine-induced depression. Text boxes summarize the putative factors contributing to the development of depressive symptoms as well as the accompanying alterations in peripheral and central neuroimmune modulators. Current theory proposes that years of cumulative risk factors (e.g., genetic polymorphisms, repeated brain injuries or vascular insults, exposure to stress and toxins, or oxidative stress) combine to activate danger associated molecular pattern detectors (DAMPs) within the innate immune system, in turn modifying microglial receptors [e.g., toll-like receptors (TLRs), receptors for highly glycosylated end products (RAGEs)], resulting in the chronic overproduction of proinflammatory cytokines such as TNF-α, IL-1β, and IL-6 (). Related immune mechanisms activating pathogen associated molecular pattern molecules (PAMPs) are also speculated to contribute to the etiology of depressive symptoms and may be especially relevant for depression accompanying specific medical conditions. 2a. IDO pathway and its role in mediating cytokine-induced depression. Cytokines, such as IFN-γ, can induce the enzyme indoleamine 2,3-dioxygenase (IDO) or tryptophan 2,3-dioxygenase (TDO; an analogous enzyme located in the liver), which induces the metabolism of tryptophan. Activation of IDO decreases the amount of tryptophan for conversion to serotonin and increases the possibility of oxidative stress. Specifically, kynurenine, a metabolite of tryptophan, can be transported across the blood–brain barrier into the brain where it is further metabolized in macrophages, microglia and astrocytes leading to the generation of potentially neurotoxic compounds: 3-hydroxykynurenine (3-HK) and quinolinic acid (QA). Taken together, these studies provide support for the hypothesis that alterations in the regulation of certain cytokines such as IL-1, IL-6, and TNF-α released during an immune response activate the hepatic synthesis of CRP and components of the HPA axis, alter neurotransmitter networks activity, and induce fatigue, loss of appetite, anhedonia, and other depressive symptoms.
Paper: Neuroimmune mechanisms of cytokine-induced depression: Current theories and novel treatment strategies. Jennifer M. Loftis, et al. Neurobiol Dis. ;37(3):519-533. PMC2995293, F2
Pathway figure: Immune and central nervous systems interact and contribute to the etiology and pathophysiology of cytokine-induced depression
